Relations of Homo sapiens 2-oxoglutaramate in HumanCyc, through Pathway Commons
These relations were computed from reaction records, so a cited paper may support only one of the underlying steps.

2-oxoglutaramate is produced from keto-phenylpyruvate.
2-oxoglutaramate is used to produce 2-hydroxy-5-oxoprolinate.